ganglioside, GD2
Rattus norvegicus, Comparative Toxicogenomics Database, MeSH C019403

Effects on cell and tissue processes:
- [beta-N-methylamino-L-alanine affects ganglioside biosynthetic process] which results in increased abundance of ganglioside, GD2, in Dentate Gyrus (PMID 27956354)
